One subsystem of iCHOv1_DG44, a genome-scale metabolic model of Cricetulus griseus: 2 reactions.
The model file names no subsystems; reactions are grouped by the subsystem or pathway that their identifiers have in BiGG, VMH, KEGG or MetaCyc, so a group may be only a fragment of its pathway.

reaction | equation | compartment | EC | gene rule | PMID
Dicarboxylate/tricarboxylate carrier (mal:icit), mitochondrial | Isocitrate [mitochondria] + L-Malate [cytosol] ⇌ Isocitrate [cytosol] + L-Malate [mitochondria] | several | - | - | -
Dicarboxylate/tricarboxylate carrier (akg:icit), mitochondrial | 2-Oxoglutarate [cytosol] + Isocitrate [mitochondria] ⇌ 2-Oxoglutarate [mitochondria] + Isocitrate [cytosol] | several | - | - | -

Subsystem: Transport, mitochondria